A KEGG ortholog group

Reactions catalysed:
Uracil + D-Ribose 5-phosphate <=> Pseudouridine 5'-phosphate + H2O (R01055)

Pathways:
Pyrimidine metabolism (map00240)
Metabolic pathways (map01100)

Functional classification:
Enzymes > 4. Lyases > 4.2  Carbon-oxygen lyases > 4.2.1  Hydro-lyases > 4.2.1.70  this ortholog

The ortholog described above: pseudouridylate synthase
KEGG ortholog K16329
Symbol: psuG
EC: 4.2.1.70

Genes in model organisms:
Arabidopsis thaliana (thale cress): AT1G50510
Escherichia coli K-12 MG1655: psuG
Oryza sativa japonica (Japanese rice): 4345970

Cross-references:
COG: COG2313
GO: 0004730

References:
Preumont A et al. Molecular identification of pseudouridine-metabolizing enzymes. J Biol Chem 283:25238-46 (2008) doi:10.1074/jbc.M804122200
